SynGO synapse annotation of Ryk
Organism: Mus musculus
Type: Gene Ontology causal activity model
Rationale: Figure 1B and movie S4: superresolution microscopy (3D-STORM) showed that Ryk colocalized with both presynaptic marker Bassoon and postsynaptic marker PSD-95. Signal for this antibody is much weaker than other proteins shown in this figure, but the images and movie shown in S4 together are suggestive of the model proposed by authors in Figure 1C. Based on the known transmembrane topology of this protein, "integral component of ... membrane" term was selected. As also depicted by authors in Figure 1C.. Experimental description: M&M: "Hippocampi were dissected from E18.5 mice, and hippocampal neuron culture was performed as previously described" antibody: mouse anti-Ryk (generated in the Zou laboratory)
Gene products: Ryk

Annotated activities:
1. activity of Ryk [immunodetection assay, super-resolution microscopy: PMID 34407949]
   occurs in: presynaptic active zone membrane (part of glutamatergic synapse (part of hippocampal formation)) [PMID 34407949]